Organism: Homo sapiens
Source: DisGeNet, disease

Members (53):
1. AGT, AHR, AIFM1, APP, ARG2, ATF4, ATG5, ATG7, BCL2, BCR, CAST, CAT, CD40LG, CDC42, CTF1, CTSB, CYP2E1, DMD, DPP7, FABP3, FAS, GAPDH, GATM, GSTP1, HAVCR1, HMGB1, IFNG, IL17A, IL1B, IL1RN, IL6, KRT18, LGALS3, LPL, MGMT, MTHFR, MYCN, NFE2L2, NOS2, POMC, PRNP, PUF60, RBP4, RDH13, SET, SLC31A1, SOD1, SOD2, SOD3, SPARC
2. TBXA2R, TNF, TNNT2

Category: Necrosis